Text mining of the figure suggests these Homo sapiens genes: TKT, TAL1, CYC1

Caption: (A) Engineered metabolic pathway for the biosynthesis of disubstituted MAAs. The knockout of the transaldolase gene TAL1 and its paralog NQM1 (Red) limits the conversion of S7P into the unwanted F6P. The introduction of the xylose-utilizing pathway xyl1, 2, and 3 (Magenta) enhances S7P production by directing xylose into PPP. The double knock-in of mysA and mysB and the introduction of mysC (Green) achieve the biosynthesis of MG. mysDs including Np.mysD and Nl.mysD (Blue and Purple) direct the synthesis of disubstituted MAAs including shinorine and porphyra-334 (Yellow and Blue). The reaction mechanism from MG to disubstituted MAAs is shown. The tetrahedral intermediate (middle) was used for molecular docking. Abbreviations of metabolites are provided in the glossary of Supporting Information. (B) Stepwise yeast engineering for MAA production. The orange bubbles represent individual chromosomes, whereas sites of knockout and insertion are labeled as red dashes. The knock-in of the second copy of mysA and mysB and the deletion of the NQM1 gene were simultaneously accomplished in step4
Paper: Decoding Specificity
of Cyanobacterial MysDs in Mycosporine-like
Amino Acid Biosynthesis through Heterologous Expression in Saccharomyces cerevisiae. Xiaoyou Zheng, et al. ACS Omega. 2025 Apr 08;10(13). PMC11983340, F1
Pathway figure: Engineered metabolic pathway for the biosynthesis of disubstituted MAAs
